Isopentenyl diphosphate biosynthesis via DXP pathway in Prochlorococcus marinus (strain NATL2A)

Class: Isoprenoid biosynthesis

Sub-pathway: isopentenyl diphosphate from 1-deoxy-D-xylulose 5-phosphate
Step 1 of 6: 1-deoxy-D-xylulose 5-phosphate reductoisomerase, gene dxr (PMN2A_0751), UniProt Q46JT6, EC 1.1.1.267
  1-deoxy-D-xylulose 5-phosphate + NADPH + H(+) => 2-C-methyl-D-erythritol 4-phosphate + NADP(+) [RHEA:13717]
  Cofactors: Mg(2+), Mn(2+)
  Evidence for the pathway: by sequence model
Step 2 of 6: 2-C-methyl-D-erythritol 4-phosphate cytidylyltransferase, gene ispD (PMN2A_1786), UniProt Q46GW4, EC 2.7.7.60
  2-C-methyl-D-erythritol 4-phosphate + CTP + H(+) = 4-CDP-2-C-methyl-D-erythritol + diphosphate [RHEA:13429]
  Evidence for the pathway: by sequence model
Step 3 of 6: 4-diphosphocytidyl-2-C-methyl-D-erythritol kinase, gene ispE (PMN2A_0279), UniProt Q46L57, EC 2.7.1.148
  4-CDP-2-C-methyl-D-erythritol + ATP = 4-CDP-2-C-methyl-D-erythritol 2-phosphate + ADP + H(+) [RHEA:18437]
  Function: Catalyzes the phosphorylation of the position 2 hydroxy group of 4-diphosphocytidyl-2C-methyl-D-erythritol.
  Evidence for the pathway: by sequence model
Step 6 of 6: 4-hydroxy-3-methylbut-2-enyl diphosphate reductase, gene ispH (PMN2A_1630), UniProt Q46HB0, EC 1.17.7.4
  isopentenyl diphosphate + 2 oxidized [2Fe-2S]-[ferredoxin] + H2O = (2E)-4-hydroxy-3-methylbut-2-enyl diphosphate + 2 reduced [2Fe-2S]-[ferredoxin] + 2 H(+) [RHEA:24488]
  dimethylallyl diphosphate + 2 oxidized [2Fe-2S]-[ferredoxin] + H2O = (2E)-4-hydroxy-3-methylbut-2-enyl diphosphate + 2 reduced [2Fe-2S]-[ferredoxin] + 2 H(+) [RHEA:24825]
  Cofactors: [4Fe-4S] cluster
  Evidence for the pathway: by sequence model
